Target: DHRS4
Organism: Homo sapiens
Identifier: Q9BTZ2
Protein name: Dehydrogenase/reductase SDR family member 4

Regulation collected from pathway and interaction resources:
hsa-miR-29a-5p targets the mRNA of DHRS4 [miRTarBase; PMID 33014873]

Intercellular roles and location: intracellular